CP
Organism: Homo sapiens
Identifier: P00450
Protein name: Ceruloplasmin

Regulation collected from pathway and interaction resources:
1. SHH (Sonic hedgehog protein) inhibits CP [SIGNOR; PMID 14556242, 15618519, 17419683, 9811851]
2. ARNT+HIF1A complex activates CP [SPIKE; PMID 10777486, 14517667]
3. PLG (Plasminogen) acts on CP [HINT, HPRD, HPRD-phos; PMID 146197, 6582496]
4. Signalling regulators without a cited paper, each activates CP: ARNT, CLCN4, HIF1A, INS [Wang]
5. HIF1A (Hypoxia-inducible factor 1-alpha) induces transcription of CP [DoRothEA-A, ExTRI, HTRIdb, NTNU.Curated, PAZAR, TFe, DoRothEA confidence A; PMID 10777486, 19828020]
6. AR (Androgen receptor) regulates transcription of CP [HTRIdb; PMID 20610535]
7. ARNT (Aryl hydrocarbon receptor nuclear translocator) regulates transcription of CP [PAZAR; PMID 10777486]
8. CEBPZ (CCAAT/enhancer-binding protein zeta) induces transcription of CP [NTNU.Curated; PMID 10933728]
9. ESR1 (Estrogen receptor) regulates transcription of CP [HTRIdb; PMID 18414489]
10. FOSB+JUN complex induces transcription of CP [ExTRI, NTNU.Curated; PMID 14996741]
11. FOSB+JUNB complex induces transcription of CP [ExTRI, NTNU.Curated; PMID 14996741]
12. FOSB+JUND complex induces transcription of CP [ExTRI, NTNU.Curated; PMID 14996741]
13. FOSL1+JUN complex induces transcription of CP [ExTRI, NTNU.Curated; PMID 14996741]
14. FOSL1+JUNB complex induces transcription of CP [ExTRI, NTNU.Curated; PMID 14996741]
15. FOSL1+JUND complex induces transcription of CP [ExTRI, NTNU.Curated; PMID 14996741]
16. FOSL2+JUN complex induces transcription of CP [ExTRI, NTNU.Curated; PMID 14996741]
17. FOSL2+JUNB complex induces transcription of CP [ExTRI, NTNU.Curated; PMID 14996741]
18. FOSL2+JUND complex induces transcription of CP [ExTRI, NTNU.Curated; PMID 14996741]
19. FOS+JUN complex induces transcription of CP [ExTRI, NTNU.Curated; PMID 14996741]
20. FOS+JUNB complex induces transcription of CP [ExTRI, NTNU.Curated; PMID 14996741]
21. FOS+JUND complex induces transcription of CP [ExTRI, NTNU.Curated; PMID 14996741]
22. FOXO1 (Forkhead box protein O1) induces transcription of CP [ExTRI, NTNU.Curated; PMID 21185807]
23. JUN complex induces transcription of CP [ExTRI, NTNU.Curated; PMID 14996741]
24. JUN (Transcription factor Jun) induces transcription of CP [ExTRI, NTNU.Curated; PMID 14996741]
25. JUNB complex induces transcription of CP [ExTRI, NTNU.Curated; PMID 14996741]
26. JUNB+JUND complex induces transcription of CP [ExTRI, NTNU.Curated; PMID 14996741]
27. JUND complex induces transcription of CP [ExTRI, NTNU.Curated; PMID 14996741]
28. JUN+JUNB complex induces transcription of CP [ExTRI, NTNU.Curated; PMID 14996741]
29. JUN+JUND complex induces transcription of CP [ExTRI, NTNU.Curated; PMID 14996741]
30. Transcription factors without a cited paper, each induces transcription of CP: EGR1, SP1 [TFactS]
31. Small molecules without a cited paper, each acts on CP: 3657, 448537, 5978 [CancerDrugsDB]
32. Cleavage at Arg500 by PLG [HPRD; PMID 146197, 6582496]
33. Binding partners, no direction known: MPO [HINT, HPRD; PMID 23843990, 9097926]

Intercellular roles and location: extracellular, intracellular, ligand, secreted